Guanfacine
Canis lupus familiaris, Comparative Toxicogenomics Database, MeSH D016316

Effects on cell and tissue processes:
- Guanfacine results in decreased regulation of blood pressure, in Cardiovascular System (PMID 3006469)
